MEX3B: innate immunity interactions
Curated in InnateDB. Organism: Homo sapiens.

- B2M interacts with MEX3B (physical association; B2M rna). anti tag coimmunoprecipitation, epithelial cell, kidney cell line, PMID 17267406
- CDX2 interacts with MEX3B (physical association; CDX2 rna). anti tag coimmunoprecipitation, epithelial cell, kidney cell line, PMID 17267406
- Complex of 3 interactors (physical association). anti tag coimmunoprecipitation, epithelial cell, kidney cell line, PMID 17267406
- GAPDH interacts with MEX3B (physical association; GAPDH rna). anti tag coimmunoprecipitation, epithelial cell, kidney cell line, PMID 17267406